GRB7 (growth factor receptor-bound protein 7)
Signalling relations curated in SPIKE. Organism: Homo sapiens.

- Upstream: ERBB3 activates (+) GRB7 by physical interaction [Fiddes 1998, PMID 9516479]
- Interacts with: ERBB4 (IP) [PMID 9516479]; SFN [PMID 15778465]; GRB2 (IP) [PMID 16189514]; ERBB3 (IP) [PMID 9516479, 16189514, 16273093]; EGFR (IP) [PMID 12853971]; ERBB2 (IP) [PMID 12853971, 16273093]; CAV1 [PMID 11075810]; RET (IP) [PMID 16189514]; PTK2 (IP) [PMID 16189514]; KIT [PMID 10377264]; MAP3K14 (IP) [PMID 12853971]; ALK (Y2H) [PMID 17145710]